Possible Homo sapiens genes, matched automatically to the figure's text: TGFB1, TGFB2, TGFB3, HDAC2, HDAC4, AKT1, AKT2, AKT3, PIK3CA, PIK3CB, PIK3CD, PIK3CG, PIK3R3, PIK3R4, PIK3R5, PIK3R6, PIK3R1, PIK3R2, COL6A1, COL6A2, COL6A3, COL6A5, COL6A6, COL7A1, COL8A1, COL8A2, COL9A1, COL9A2, COL9A3, COL10A1, COL11A1, COL11A2, COL12A1, COL13A1, COL14A1, COL15A1, COL16A1, COL17A1, COL18A1, COL19A1, COL20A1, COL21A1, COL22A1, COL23A1, COL24A1, COL25A1, COL26A1, COL27A1, COL28A1, COL1A1, COL1A2, COL4A1, COL4A2, COL4A3, COL4A4, COL4A5, COL4A6, COL5A1, COL5A2, COL5A3, SMN1

Caption: Possible mechanistic pathways of PIC, Vit D, or PIC-Vit D in protection against BLM-induced pulmonary fibrosis in rats. BLM increased the expression of TGF-β and MDA and decreased the expression of GSH. TGF-β increased the expressions of HDAC2 and HDAC4 and activated the PI3K/Akt signaling pathway, resulting in an increase in the expression of ECM proteins such as α-SMA and collagen type I, as well as the proliferation of fibroblasts into myofibroblasts. BLM may also increase HDAC2 and HDAC4 expression levels independently of TGF-β. HDAC2 and HDAC4 aided TGF-β in the activation of the PI3K-Akt signaling pathway. PIC, Vit D, or PIC-Vit D inhibited the expressions of TGF-β, HDAC2, and HDAC4 and inhibited the PI3K/Akt signaling pathway, resulting in lower levels of α-SMA and collagen type I. Image created with BioRender.com (accessed on 29 November 2022).
Paper: Synergistic Power of Piceatannol and/or Vitamin D in Bleomycin-Induced Pulmonary Fibrosis In Vivo: A Preliminary Study. Nehal Ezz Eldeen, et al. Biomedicines. 2023 Oct;11(10):2647. PMC10604873, F6
Pathway figure: Possible mechanistic pathways of PIC, Vit D, or PIC-Vit D in protection against BLM-induced pulmonary fibrosis in rats
